L-proline biosynthesis in Chlorobaculum parvum (strain DSM 263 / NCIMB 8327) (Chlorobium vibrioforme subsp. thiosulfatophilum)

Class: Amino-acid biosynthesis

Sub-pathway: L-glutamate 5-semialdehyde from L-glutamate
Step 2 of 2: Gamma-glutamyl phosphate reductase, gene proA (Cpar_1565), UniProt B3QPW0, EC 1.2.1.41
  L-glutamate 5-semialdehyde + phosphate + NADP(+) = L-glutamyl 5-phosphate + NADPH + H(+) [RHEA:19541]
  Location: Cytoplasm
  Function: Catalyzes the NADPH-dependent reduction of L-glutamate 5-phosphate into L-glutamate 5-semialdehyde and phosphate. The product spontaneously undergoes cyclization to form 1-pyrroline-5-carboxylate.
  Evidence for the pathway: by sequence model
